SIK3 (Homo sapiens): relations recorded in HumanCyc
The pairs below are inferred automatically from reactions and complexes. Any citations are for those, not for the pair itself.

SIK3 catalyses a step that follows the step catalysed by OGA [PMID 11788610].